Curated chemical-gene interactions, Comparative Toxicogenomics Database
Organism: Homo sapiens

The compound results in decreased expression of mRNA:
- NFE2L2 (PMID 31967339)

Effects on cell and tissue processes:
- the compound results in increased cardiac muscle cell contraction, in Induced Pluripotent Stem Cells, Myocytes, Cardiac, Cells, Cultured (PMID 28940058)
- the compound results in decreased cellular metabolic process, in HaCaT Cells (PMID 32818478)
- the compound results in increased cellular response to DNA damage stimulus, in HaCaT Cells (PMID 32818478)
- the compound results in increased positive regulation of cell death, in Induced Pluripotent Stem Cells, Myocytes, Cardiac, Cells, Cultured (PMID 28940058)
- the compound affects regulation of ATP metabolic process, in Induced Pluripotent Stem Cells, Myocytes, Cardiac, Cells, Cultured (PMID 28940058)
- [the compound affects regulation of ATP metabolic process] which results in decreased abundance of Adenosine Triphosphate, in Induced Pluripotent Stem Cells, Myocytes, Cardiac, Cells, Cultured (PMID 28940058)

Compound: Basic Red 51 (MeSH C000589147)
